Left side:
- L-threonine [L-threonine zwitterion]: CHEBI:57926; formula C4H9NO3, charge 0; SMILES C[C@@H](O)[C@H]([NH3+])C(=O)[O-]
- ATP [ATP(4−)]: CHEBI:30616; formula C10H12N5O13P3, charge -4; SMILES Nc1ncnc2c1ncn2[C@@H]1O[C@H](COP(=O)([O-])OP(=O)([O-])OP(=O)([O-])[O-])[C@@H](O)[C@H]1O
Right side:
- L-threonyl-5'-AMP [L-threonyl-AMP(1−)]: CHEBI:64847; formula C14H20N6O9P, charge -1; SMILES C[C@@H](O)[C@H](N)C(=O)OP(=O)([O-])OC[C@H]1O[C@@H](n2cnc3c(N)ncnc32)[C@H](O)[C@@H]1O
- diphosphate [diphosphate(3−)]: CHEBI:33019; formula HO7P2, charge -3; SMILES O=P([O-])([O-])OP(=O)([O-])O
Reaction SMILES (left to right): C[C@@H](O)[C@H]([NH3+])C(=O)[O-].NC1=NC=NC2=C1N=CN2[C@@H]1O[C@H](COP(=O)([O-])OP(=O)([O-])OP(=O)([O-])[O-])[C@@H](O)[C@H]1O>>C[C@@H](O)[C@H](N)C(=O)OP(=O)([O-])OC[C@H]1O[C@@H](N2C=NC3=C2N=CN=C3N)[C@H](O)[C@@H]1O.O=P([O-])([O-])OP(=O)([O-])O
Status: approved, chemically balanced.

Enzymes curated in Swiss-Prot (1 proteins, 1 organisms):
- Pseudomonas entomophila (strain DSM 28517 / CCUG 61470 / CECT 7985 / L48): pmsD, Pseudomonine synthase PmsD (Q1IAL0; physiological direction left-to-right; experimental; PMID:18710233)

Literature: PMID:16002467, PMID:18710233

These participants make up RHEA:33403: L-threonine + ATP = L-threonyl-5'-AMP + diphosphate
Cross-references: MetaCyc RXN-9377; KEGG R12772
Comment: RHEA:33403 part of RHEA:61688
